Zfp318 (MGI:MGI:1889348)
Organism: Mus musculus
Type: Gene Ontology causal activity model

Other statements:
- Zfp318 (located in nucleus) [PMID 12589823]